Regulator: BRCA1 (BRCA1 DNA repair associated) (part 1 of 2)
Species: Homo sapiens
Database: CollecTRI2
Regulator class: transcription cofactor
Content: signed links from curated resources and from text mining of abstracts (ExTRI2); counts in brackets are statements of an increase or a decrease

Activated targets (153):
- AKT2: ExTRI2; PMID 22511931
- AMH: ExTRI2 (12 up, 3 down); PMID 31355134, 31031710, 28476184, 34627117, 25256924, 32331767, 27513691, 33117288 and 4 more
- APEX1 (apurinic/apyrimidinic endodeoxyribonuclease 1): ExTRI2; PMID 24556691
- APEX2: ExTRI2; PMID 36755963
- ASPM (assembly factor for spindle microtubules): ExTRI2, TRRUST (2 up, 0 down); PMID 16123590, 16258266
- ATF3 (activating transcription factor 3): ExTRI2; PMID 20651982
- ATM: ExTRI2, TRRUST, SIGNOR (8 up, 3 down); PMID 22832221, 16452482, 33494414, 21779444, 37201465, 21461995, 20010693, 37239058 and 1 more
- BAP1: ExTRI2; PMID 31903168, 19197335, 30716094, 27819678, 35261270
- BCL2: ExTRI2, TFactS (4 up, 1 down); PMID 12682913, 23435429, 12552965, 11044356, 20574927
- BRCA2 (BRCA2 DNA repair associated): ExTRI2, TRRUST (2 up, 1 down); PMID 11405179, 16434996, 23670255, 21700680, 19268590, 30111871, 16998501, 11710835 and 9 more
- BRIP1: ExTRI2; PMID 36169650, 37582649, 37201465, 18345034, 21461995, 26778126, 22137763, 18414782 and 2 more
- BUB1B: ExTRI2 (2 up, 0 down); PMID 16639080, 16258266
- CAV1: ExTRI2 (6 up, 1 down); PMID 18343216, 23172369, 25594072, 31341634, 16541313
- CDC20: ExTRI2; PMID 16258266
- CDK1: ExTRI2 (2 up, 0 down); PMID 16258266, 16639080
- CDKN1A (cyclin dependent kinase inhibitor 1A): ExTRI2, TRRUST (35 up, 10 down); PMID 16735508, 18025037, 21245169, 10196224, 11394910, 12647291, 9926942, 22401965 and 31 more
- CDKN1B: ExTRI2, TRRUST, SIGNOR, NTNU Curated (14 up, 1 down); PMID 18025037, 16331276, 12082635, 19551867, 14871973, 15208652
- CDKN3: ExTRI2; PMID 21685936
- CHEK1: ExTRI2 (4 up, 1 down); PMID 15096610, 15735702, 20495005, 18029388, 14654792, 15159397
- CHEK2: ExTRI2 (2 up, 1 down); PMID 38061684, 30275858, 21461995, 16234517, 37239058, 34371384, 31296309
- CLDN6: ExTRI2; PMID 17259345
- COL11A2: ExTRI2; PMID 35501389
- CPSF6: ExTRI2; PMID 36821972
- CTNNB1: ExTRI2 (4 up, 0 down); PMID 20215423, 23670255, 33860286
- CYP1A1: ExTRI2, HTRI, TRRUST (2 up, 1 down); PMID 16567799, 18074135, 18259752, 24638981, 29367421, 21507987
- CYP1B1 (cytochrome P450 family 1 subfamily B member 1): ExTRI2, HTRI, TRRUST; PMID 16567799, 21507987, 19083124, 19435195
- DCTN6: ExTRI2 (10 up, 0 down); PMID 12082635, 16331276, 36906594, 23689538, 10835497, 20665887, 23770079
- DDB2: ExTRI2, TRRUST, TFactS (9 up, 0 down); PMID 12170778, 16357511, 23670255, 21700680, 12496474, 15558025, 12195423
- DDIT3: ExTRI2, TRRUST (3 up, 1 down); PMID 21700680, 23670255, 18776923
- DDX3X: ExTRI2; PMID 28138868
- DPH1: ExTRI2; PMID 12470655
- E2F1: ExTRI2; PMID 12934101
- ERBB2 (erb-b2 receptor tyrosine kinase 2): ExTRI2 (7 up, 2 down); PMID 17100994, 17453369, 25132263, 10213514, 11991861, 11888924, 21933912, 12470655 and 2 more
- ERBB3: ExTRI2; PMID 36969051, 26496879
- ERBIN (erbb2 interacting protein): ExTRI2; PMID 12470655
- ERCC3: ExTRI2; PMID 12642502
- ESPL1: ExTRI2; PMID 16258266
- ESR2 (estrogen receptor 2): ExTRI2 (2 up, 1 down); PMID 26152113, 19126406, 18514188, 18405391
- FANCD2: ExTRI2; PMID 25995744, 16466850
- FAS: ExTRI2 (2 up, 0 down); PMID 12700228, 18514188
- FGF8: ExTRI2; PMID 12779088
- FHL2: ExTRI2 (2 up, 0 down); PMID 14550570
- FMR1: ExTRI2; PMID 25579682
- FOXA1: ExTRI2 (5 up, 4 down); PMID 25531315, 16331276
- FSCN1: ExTRI2; PMID 16533778
- FST: TRRUST; PMID 22685544
- GADD45A: ExTRI2, TRRUST, TFactS (36 up, 7 down); PMID 10962562, 17428466, 18025037, 18350249, 11777930, 12647291, 15142446, 11692153 and 29 more
- GATA3: ExTRI2; PMID 34373738
- GPER1: ExTRI2; PMID 31950019
- GPRC5A: ExTRI2 (2 up, 0 down); PMID 24470238
- GSTK1: ExTRI2; PMID 15520196
- H2AX (H2A.X variant histone): ExTRI2 (2 up, 1 down); PMID 25594033, 32213544, 22580959, 25824335
- HFM1 (helicase for meiosis 1): ExTRI2; PMID 16714450
- HLA-A: ExTRI2; PMID 12568865
- HMOX1: ExTRI2 (4 up, 0 down); PMID 26227317, 34103686
- HNRNPD: ExTRI2; PMID 22431556
- HSPB1: ExTRI2; PMID 12527903
- ICAM1: ExTRI2 (3 up, 0 down); PMID 14572152
- IFIT2 (interferon induced protein with tetratricopeptide repeats 2): ExTRI2; PMID 12011077
- IFNB1: ExTRI2 (2 up, 0 down); PMID 12700228, 26121674
- IRF7: ExTRI2, TRRUST (6 up, 0 down); PMID 17374731, 12011077
- IRF9: ExTRI2, TRRUST (2 up, 0 down); PMID 12212615, 12170778
- ITPR3: ExTRI2; PMID 25645916
- JAG1: ExTRI2; PMID 23863842, 30941229
- JAK1: ExTRI2, TRRUST; PMID 11163768, 12032322
- JAK2: ExTRI2, TRRUST; PMID 11163768
- JUN: ExTRI2 (2 up, 0 down); PMID 16860316, 15159397, 10962562
- KIF14: ExTRI2; PMID 24784001
- KIFC1: ExTRI2; PMID 16258266
- KRT14: ExTRI2; PMID 31307407
- LCN1: ExTRI2 (2 up, 0 down); PMID 31424267
- LEP: ExTRI2; PMID 15857031
- MAD2L1: ExTRI2, TRRUST (7 up, 0 down); PMID 15563594, 21700680, 20003272, 33158996, 32620799
- MAP3K3: ExTRI2 (3 up, 0 down); PMID 15205325
- MAPK8: ExTRI2 (4 up, 0 down); PMID 12149654, 12082091, 16860316
- MCL1: ExTRI2; PMID 20164679
- MDM2: ExTRI2, TRRUST (4 up, 0 down); PMID 11256609, 11431698, 9207798, 23039163, 31361912
- MED1: ExTRI2; PMID 15208681
- MET: ExTRI2; PMID 26496879
- MIR145: ExTRI2 (2 up, 0 down); PMID 22492723, 25961039
- MIR16-1: ExTRI2; PMID 22492723
- MIR200C: ExTRI2 (2 up, 0 down); PMID 25445393
- MIR335: ExTRI2; PMID 24942235
- MIR34A: ExTRI2; PMID 22492723
- MIRLET7A1: ExTRI2; PMID 22492723
- MUC16: ExTRI2 (9 up, 0 down); PMID 20861755, 24389956, 37393265, 31902551, 23247828, 32516171, 28182133
- MX1: ExTRI2 (2 up, 0 down); PMID 12011077
- NBR2: ExTRI2; PMID 28249151, 9215675
- NDC80: ExTRI2; PMID 16258266
- NEK2: ExTRI2 (2 up, 0 down); PMID 15123655, 16258266
- NFE2L2: ExTRI2 (3 up, 1 down); PMID 21507987, 26300493, 25091696, 15520196, 23857982, 35512617
- NLRP3: ExTRI2; PMID 34874278
- NORAD: ExTRI2; PMID 37993524
- NOS3: ExTRI2, GOA (2 up, 0 down); PMID 23415688
- NPM1: ExTRI2; PMID 15184379, 28005077
- NPTX2: ExTRI2; PMID 36015648
- NQO1: ExTRI2; PMID 34103686
- NR3C1: ExTRI2 (3 up, 1 down); PMID 24629067, 30683758, 24166279
- NRG1: ExTRI2; PMID 25132263
- NTHL1: ExTRI2, NTNU Curated (2 up, 0 down); PMID 20185827
- NUMB: ExTRI2; PMID 19795205
- NUP62: ExTRI2; PMID 12642502
- PCBP2 (poly(rC) binding protein 2): ExTRI2; PMID 22431556
- PDGFRA: ExTRI2; PMID 23671131
- PHB1: ExTRI2; PMID 25797244
- PLAT: ExTRI2; PMID 37842093
- POLB: ExTRI2 (2 up, 1 down); PMID 34240844, 25205036
- POSTN: ExTRI2 (2 up, 2 down); PMID 18980973, 33513753
- PPM1D: ExTRI2 (4 up, 0 down); PMID 20622893, 20845286
- PRC1: ExTRI2; PMID 16258266
- PTEN: ExTRI2 (3 up, 1 down); PMID 32754899, 20940403, 35159019, 18208621, 26600843
- PTTG1: ExTRI2; PMID 16258266
- RAD21: ExTRI2; PMID 12470655, 16322207
- RAD51 (RAD51 recombinase): ExTRI2 (2 up, 1 down); PMID 25594033, 35716865, 30836272, 14871973, 35626017, 33332934, 27507046, 16357146 and 8 more
- RAD52: ExTRI2; PMID 19333003
- RNASEL: ExTRI2, TRRUST, SIGNOR (4 up, 0 down); PMID 15940267
- RNF168: ExTRI2; PMID 32213544
- RRM2: ExTRI2; PMID 27845331, 28586489, 30568233
- RRM2B: ExTRI2 (2 up, 0 down); PMID 12024039, 23939379
- S100A2: ExTRI2, TRRUST, NTNU Curated (6 up, 0 down); PMID 24556685
- SAFB: ExTRI2; PMID 21950761
- SERPINA1: ExTRI2; PMID 22311183
- SIRT1: ExTRI2, TRRUST (14 up, 4 down); PMID 18851829, 20160719, 21407215, 9000507, 26902145, 32381096, 25323003, 31341634 and 2 more
- SMAD3: ExTRI2 (2 up, 0 down); PMID 19768112
- SMAD4: ExTRI2 (2 up, 1 down); PMID 26022109, 19768112
- SMC1A: ExTRI2; PMID 11877376
- SOX11: ExTRI2; PMID 33969421
- SOX2 (SRY-box transcription factor 2): ExTRI2; PMID 15574597
- STAT1: ExTRI2, TRRUST (4 up, 0 down); PMID 17374731, 32685473, 12032322
- STAT2: ExTRI2, TRRUST (2 up, 0 down); PMID 17374731, 32685473
- STAT3: ExTRI2, TRRUST, TFactS; PMID 11163768
- STC1: ExTRI2; PMID 14503913
- SULT1A1: ExTRI2; PMID 36203093
- SYK: ExTRI2; PMID 29618939
- TBP: ExTRI2; PMID 12642502
- TMEM97: ExTRI2; PMID 12470655
- TNF: ExTRI2 (3 up, 1 down); PMID 10945975, 31446616, 31840082
- TNFRSF11B: ExTRI2 (5 up, 0 down); PMID 38015775, 26629528, 27893411, 35418083, 27783278
- TNFSF11: ExTRI2 (3 up, 2 down); PMID 28388533, 28387573, 26629528, 27783278, 31069010
- TOP1: ExTRI2; PMID 27566577
- TOPBP1: ExTRI2; PMID 12810625
- TP53I3: ExTRI2 (2 up, 0 down); PMID 25797244, 12024039
- TP63: ExTRI2, TRRUST (3 up, 0 down); PMID 16241993, 21363924, 22426855
- TXNRD1: ExTRI2; PMID 34103686
- UBE2K: ExTRI2; PMID 33875618
- UIMC1: ExTRI2; PMID 22048815, 17525342
- WEE1: ExTRI2; PMID 15735702
- WFDC2: ExTRI2 (3 up, 0 down); PMID 33435590, 28182133
- XIST: ExTRI2 (3 up, 0 down); PMID 17146760, 17350581, 12419249, 19440381, 17350580, 36212008
- XPC: ExTRI2, TRRUST (2 up, 0 down); PMID 12647291, 12496474, 12195423
- XRCC4: ExTRI2; PMID 19333003
- YWHAQ (tyrosine 3-monooxygenase/tryptophan 5-monooxygenase activation protein theta): ExTRI2; PMID 11836499, 15735702
- ZNF763: ExTRI2; PMID 12170778

Repressed targets (193):
- CASR: ExTRI2, TRRUST (5 up, 1 down); PMID 21296416
- NNMT: ExTRI2; PMID 31619387
- PALB2: ExTRI2 (0 up, 2 down); PMID 31413733, 38061684, 23341105, 37201465, 26649820, 18637200, 32041954, 19690177 and 4 more
- CASP3: ExTRI2 (1 up, 2 down); PMID 16322207, 12234376, 25824335, 15242757
- NOX1: ExTRI2; PMID 24239235
- MAPK14: ExTRI2 (1 up, 1 down); PMID 15205325, 20616007
- RIF1: ExTRI2 (0 up, 6 down); PMID 35007836, 23486525, 23333306, 23333305
- ID4 (inhibitor of DNA binding 4): ExTRI2 (1 up, 2 down); PMID 12032322, 37737055, 32527287, 24475217
- ANGPT2: ExTRI2 (1 up, 1 down); PMID 23232696
- S100A8: ExTRI2; PMID 16288014
- KRT5 (keratin 5): ExTRI2, TRRUST (1 up, 2 down); PMID 16241993, 19882246, 21080930, 31307407, 27803593
- HTRA1: ExTRI2; PMID 38197075
- ELK1: ExTRI2; PMID 11313879, 19170108
- BARD1: ExTRI2, TFactS (2 up, 4 down); PMID 20068145, 11278247, 9832560, 12833136, 29180619, 9425226, 22350409, 19197335 and 3 more
- CORO1A: ExTRI2; PMID 23850973
- KIT: ExTRI2 (1 up, 1 down); PMID 21132007
- RPA2: ExTRI2 (0 up, 2 down); PMID 21137066
- S100A9: ExTRI2; PMID 16288014
- IFNA1: ExTRI2, TRRUST (1 up, 1 down); PMID 17374731, 34289354
- SIRT5: ExTRI2; PMID 29565454
- RPS6: ExTRI2; PMID 24831086
- CLDN3: ExTRI2; PMID 31307407
- DNMT1: ExTRI2 (2 up, 2 down); PMID 26045998, 20820192, 24502362
- CTSD: ExTRI2, TRRUST, SIGNOR (0 up, 5 down); PMID 11244506
- BAX: ExTRI2 (1 up, 1 down); PMID 9582019, 20574927
- SNAI2 (snail family transcriptional repressor 2): ExTRI2; PMID 21489318, 23670255, 25400221, 30941229
- AGTR1: ExTRI2 (2 up, 1 down); PMID 24321324
- CCNE1: ExTRI2 (1 up, 1 down); PMID 34465787, 33194720
- PKM: ExTRI2 (0 up, 2 down); PMID 36193432
- POLQ: ExTRI2 (0 up, 2 down); PMID 37134182, 32885167, 36126059
- USP1 (ubiquitin specific peptidase 1): ExTRI2 (0 up, 2 down); PMID 30576655
- SPP1: ExTRI2 (0 up, 8 down); PMID 16807234, 20384635
- CDKN1C: ExTRI2; PMID 23850973, 21170264
- PTAFR: ExTRI2; PMID 20576130
- PLK1: ExTRI2 (3 up, 12 down); PMID 14654792, 15160994, 24067368, 30890549, 16258266, 38186570, 15450729
- CXCL1: ExTRI2, TRRUST (0 up, 2 down); PMID 22120723
- IMP3: ExTRI2; PMID 26390986
- TOP2A: ExTRI2 (1 up, 1 down); PMID 18162055, 17453369, 17671173
- ERN1 (endoplasmic reticulum to nucleus signaling 1): ExTRI2; PMID 36471805
- CST12P: ExTRI2; PMID 35027730
- FN1: ExTRI2 (0 up, 2 down); PMID 33860286, 23670255
- APOA4: ExTRI2 (1 up, 1 down); PMID 22311183
- RBBP8: ExTRI2 (0 up, 2 down); PMID 10528224, 16249056, 17027345, 18171986, 26778126, 10764811, 23345425
- ALDH1A3: ExTRI2; PMID 30968962
- GOT2: ExTRI2 (0 up, 5 down); PMID 30714292, 7530770
- PARP1: ExTRI2 (4 up, 7 down); PMID 27994514, 24448423, 23442605, 12592385, 24556691, 25485588, 19553641, 27756336 and 6 more
- RB1: ExTRI2 (2 up, 8 down); PMID 20646629, 18676251, 31978450, 15301716, 11521194, 22706203, 30674894, 24998186
- NEAT1: ExTRI2; PMID 27556296
- IDH1: ExTRI2; PMID 36193432
- IFI16: ExTRI2; PMID 31840082, 14654789, 14990579
- CDK4: ExTRI2; PMID 18695886
- CCND1: ExTRI2, TRRUST (11 up, 9 down); PMID 12032322, 16860316, 26227317, 3300725, 17278098, 23670255, 32685473, 31978450 and 10 more
- KRT18 (keratin 18): ExTRI2, TRRUST; PMID 15831101
- CYP19A1: ExTRI2, HTRI, TRRUST, NTNU Curated (2 up, 21 down); PMID 16940443, 21087664, 19445691, 22787115, 16170371, 18083712, 16940470, 19568323 and 8 more
- MAPK1: ExTRI2 (0 up, 2 down); PMID 15199145
- PEMT: ExTRI2; PMID 24675476
- TGFB1: ExTRI2 (0 up, 2 down); PMID 31840082, 31446616
- MSH6: ExTRI2; PMID 28162271
- EXO1: ExTRI2; PMID 37720033, 33637776, 22326273
- EGR1: ExTRI2, TRRUST; PMID 20103632, 34610268
- VIM: ExTRI2 (1 up, 1 down); PMID 23670255, 17105822, 22511931
- IL10: ExTRI2; PMID 31446616
- ALDH1A1: ExTRI2 (2 up, 3 down); PMID 21336637, 20585849, 22938492, 18230721, 27229859
- MMP9 (matrix metallopeptidase 9): ExTRI2; PMID 26227317
- SOD2: ExTRI2; PMID 22753593
- IGF1: ExTRI2, TRRUST (3 up, 8 down); PMID 18045956, 22739988, 26006218, 17010055, 12389335, 30181513
- ZNF350: ExTRI2 (0 up, 4 down); PMID 14660588, 19996286, 15496401
- GPT (glutamic--pyruvic transaminase): ExTRI2 (0 up, 2 down); PMID 27295426
- OGG1: ExTRI2 (1 up, 1 down); PMID 27015555, 20185827
- CXCL11: ExTRI2; PMID 31840082
- AR: ExTRI2 (3 up, 2 down); PMID 26902145, 27994514, 11016951, 21166701, 12779088, 14516936, 11085509, 28721372
- FBXO5: ExTRI2; PMID 30554948
- BRCA1: TFactS; PMID 20068145
- RXRA: ExTRI2; PMID 28427429
- IGF1R: ExTRI2, TRRUST, TFactS (2 up, 20 down); PMID 11001824, 19223505, 22635027, 10720440, 24765210, 14710355, 12706836, 23747895 and 7 more
- EREG: ExTRI2 (4 up, 1 down); PMID 28270739, 24176171, 26575173, 11712780
- RECQL: ExTRI2; PMID 25945795
- PTDSS2 (phosphatidylserine synthase 2): ExTRI2; PMID 35025764
- SLTM: ExTRI2; PMID 16585167
- PLEKHA5: ExTRI2; PMID 32978388
- CDKN2C: ExTRI2; PMID 34373738
- HIF1A: ExTRI2, TRRUST (2 up, 3 down); PMID 16543242, 18030615, 23047605, 23409121, 30254159, 33513753
- INHBE: ExTRI2 (0 up, 2 down); PMID 22685544
- SERPINB5: ExTRI2; PMID 19906413
- CDK16: ExTRI2; PMID 33932497
- XIAP: ExTRI2 (0 up, 2 down); PMID 35501389, 23435429
- IL1B: ExTRI2; PMID 26357657
- RASSF1: ExTRI2 (0 up, 3 down); PMID 34209669
- DMRT2: ExTRI2; PMID 31934863
- ABCB1: ExTRI2 (0 up, 2 down); PMID 20631063, 19654309, 35406579, 19093112
- XRCC1: ExTRI2 (1 up, 1 down); PMID 25205036
- CXCL8: ExTRI2; PMID 30817646
- EP300: ExTRI2, TRRUST (1 up, 4 down); PMID 11782371, 11405179, 19887647, 11521194
- HSP90B1: ExTRI2; PMID 18776923
- TWIST1 (twist family bHLH transcription factor 1): ExTRI2 (0 up, 3 down); PMID 25239453
